EIF4A2 (eukaryotic translation initiation factor 4A2)
Signalling relations curated in SPIKE. Organism: Homo sapiens.

- Member of: eIF4A subunits complex (complex)
- Interacts with: EIF4H [PMID 19203580]; GIGYF2 (IP) [PMID 17353931]; TRIB2 (IP) [PMID 16713569]; HNRNPUL2 (IP) [PMID 17353931]; PABPC1 (IP) [PMID 17353931]; PANK2 (IP) [PMID 17353931]; PDIA2 (IP) [PMID 17353931]; RAD54L (IP) [PMID 17353931]; EIF3H (IP) [PMID 17353931]; PDCD4 (IP) [PMID 17353931]; DDX24 (Y2H) [PMID 17145710]; EIF3D (IP) [PMID 17353931]; EIF3M (IP) [PMID 17353931]; DNAH5 (IP) [PMID 17353931]; ALPI (IP) [PMID 17353931]; MYO1C (IP) [PMID 17353931]; VAC14 (IP) [PMID 17353931]; P4HB (IP) [PMID 17353931]; TPM3 (IP) [PMID 17353931]; MYO1B (IP) [PMID 17353931]; ALPL (IP) [PMID 17353931]; EIF3A (IP) [PMID 17353931]; EIF4G2 (Y2H) [PMID 11172724, 17145710, 17353931]; EIF4G1 (Y2H) [PMID 11408474, 17145710, 17353931]; EIF4E (IP) [PMID 17353931]
- Interacts with: EIF4G3 (IP) [PMID 17353931]; TARS2 (IP) [PMID 17353931]; DDX3X (IP) [PMID 17353931]; SMG1 (IP) [PMID 17353931]; ACTB (Y2H) [PMID 17145710]; EIF3K (IP) [PMID 17353931]; CD2BP2 (IP) [PMID 17353931]; ATRX (IP) [PMID 17353931]; IBTK (IP) [PMID 17353931]; AKAP17A (IP) [PMID 17353931]; SPAG9 (IP) [PMID 17353931]; EEF1B2 (IP) [PMID 17353931]; PTPRS (IP) [PMID 17353931]; RPS29 (IP) [PMID 17353931]; EIF3L (IP) [PMID 17353931]; CLNS1A (Y2H) [PMID 16169070, 17145710]